One subsystem of iJN1463, a genome-scale metabolic model of Pseudomonas putida KT2440: 6 reactions and 8 genes.

1. L Phenylalanine tetrahydrobiopterinoxygen oxidoreductase  Tetrahydromonapterin
   O2 + L-Phenylalanine + Tetrahydromonapterin -> Dihydromonapterin + H2O + L-Tyrosine  (cytosol)
   Genes: phhA [PP_4490] and phhB [PP_4491]

2. Tyrosine transaminase, EC 2.6.1.57, 2.6.1.5, 2.6.1.9, 2.6.1.1
   2-Oxoglutarate + L-Tyrosine <-> 3-(4-Hydroxyphenyl)pyruvate + L-Glutamate  (cytosol)
   Genes: tyrB [PP_1972] or amaC [PP_3590]
   Rhea 15094, 15096; KEGG R00734; MetaNetX MNXR105000

3. 4 Hydroxyphenylpyruvateoxygen oxidoreductase, EC 1.13.11.27
   3-(4-Hydroxyphenyl)pyruvate + O2 -> CO2 + Homogentisate  (cytosol)
   Genes: hpd [PP_3433]
   Rhea 16192, 16190; KEGG R02521; MetaNetX MNXR94843

4. Homogentisateoxygen 1 2 oxidoreductase  decyclizing, EC 1.13.11.5
   Homogentisate + O2 -> 4 Maleylacetoacetate + H+  (cytosol)
   Genes: hmgA [PP_4621]
   Rhea 15450, 15449; KEGG R02519; MetaNetX MNXR100628

5. Maleylacetoacetate isomerase, EC 5.2.1.2
   4 Maleylacetoacetate -> 4 Fumarylacetoacetate  (cytosol)
   Genes: hmgC [PP_4619]
   Rhea 14817, 14818; KEGG R03181; MetaNetX MNXR101325

6. Fumarylacetoacetase, EC 3.7.1.2
   4 Fumarylacetoacetate + H2O -> Acetoacetate + Fumarate + H+  (cytosol)
   Genes: hmgB [PP_4620]
   Rhea 10246, 10247; KEGG R01364; MetaNetX MNXR99706

Genes: hpd, hmgB, hmgA, hmgC, phhA, phhB, tyrB, amaC

Subsystem: Aromatic Compounds Degradation, Homogentisate pathway